MNXR193661: reaction in the MetaNetX namespace

Reaction: GDP + alpha-D-Man-(1->3)-[alpha-D-Man-(1->3)-beta-D-Man-(1->2)-alpha-D-Man-(1->2)]n-alpha-D-Man-(1->3)-alpha-D-Man-(1->3)-alpha-D-Man-(1->3)-alphaGlcNAc-PP-Und = GDP-alpha-D-mannose + [beta-D-Man-(1->2)-alpha-D-Man-(1->2)-alpha-D-Man-(1->3)]n-alpha-D-Man-(1->3)-alpha-D-Man-(1->3)-alpha-D-Man-(1->3)-alphaGlcNAc-PP-Und
Not balanced or not checked.
Compounds:
- GDP (MNXM1103285; chebi:58189), C10H12N5O11P2, charge -3, SMILES NC1=NC2=C(N=CN2[C@@H]2O[C@H](COP(=O)([O-])OP(=O)([O-])[O-])[C@@H](O)[C@H]2O)C(=O)N1
- alpha-D-Man-(1->3)-[alpha-D-Man-(1->3)-beta-D-Man-(1->2)-alpha-D-Man-(1->2)]n-alpha-D-Man-(1->3)-alpha-D-Man-(1->3)-alpha-D-Man-(1->3)-alphaGlcNAc-PP-Und (MNXM1134108; metacycM:CPD-24086), C141H233NO78P2*, charge -2, SMILES CC(=O)N[C@H]1[C@@H](OP(=O)([O-])OP(=O)([O-])OC/C=C(/C)CC/C=C(/C)CC/C=C(/C)CC/C=C(/C)CC/C=C(/C)CC/C=C(/C)CC/C=C(/C)CC/C=C(/C)CC/C=C(\C)CC/C=C(\C)CCC=C(C)C)O[C@H](CO)[C@@H](O)[C@@H]1O[C@H]1O[C@H](CO)[C@@H](O)[C@H](O[C@H]2O[C@H](CO)[C@@H](O)[C@H](O[C@H]3O[C@H](CO)[C@@H](O)[C@H](O[C@H]4O[C@H](CO)[C@@H](O)[C@H](O)[C@@H]4O[C@H]4O[C@H](CO)[C@@H](O)[C@H](O)[C@@H]4O[C@@H]4O[C@H](CO)[C@@H](O)[C@H](O[C@H]5O[C@H](CO)[C@@H](O)[C@H](O)[C@@H]5O[C@H]5O[C@H](CO)[C@@H](O)[C@H](O)[C@@H]5O[C@@H]5O[C@H](CO)[C@@H](O)[C@H](O[C@H]6O[C@H](CO)[C@@H](O)[C@H](O)[C@@H]6O[C@H]6O[C@H](CO)[C@@H](O)[C@H](O)[C@@H]6O[C@@H]6O[C@H](CO)[C@@H](O)[C@H](O[*]O[C@H]7O[C@H](CO)[C@@H](O)[C@H](O)[C@@H]7O)[C@@H]6O)[C@@H]5O)[C@@H]4O)[C@@H]3O)[C@@H]2O)[C@@H]1O
- GDP-alpha-D-mannose (MNXM1104188; chebi:57527), C16H23N5O16P2, charge -2, SMILES NC1=NC2=C(N=CN2[C@@H]2O[C@H](COP(=O)([O-])OP(=O)([O-])O[C@H]3O[C@H](CO)[C@@H](O)[C@H](O)[C@@H]3O)[C@@H](O)[C@H]2O)C(=O)N1
- [beta-D-Man-(1->2)-alpha-D-Man-(1->2)-alpha-D-Man-(1->3)]n-alpha-D-Man-(1->3)-alpha-D-Man-(1->3)-alpha-D-Man-(1->3)-alphaGlcNAc-PP-Und (MNXM1134107; metacycM:CPD-24085), C135H222NO72P2*, charge -2, SMILES [*]O[C@@H]1[C@H](O)[C@H](O[C@@H]2[C@@H](O[C@@H]3[C@@H](O[C@@H]4[C@H](O)[C@H](O[C@@H]5[C@@H](O[C@@H]6[C@@H](O[C@@H]7[C@H](O)[C@H](O[C@@H]8[C@@H](O[C@@H]9[C@@H](O[C@@H]%10[C@H](O)[C@@H](O[C@@H]%11[C@H](O)[C@@H](O[C@@H]%12[C@H](O)[C@@H](O[C@H]%13[C@H](O)[C@@H](CO)O[C@H](OP(=O)([O-])OP(=O)([O-])OC/C=C(/C)CC/C=C(/C)CC/C=C(/C)CC/C=C(/C)CC/C=C(/C)CC/C=C(/C)CC/C=C(/C)CC/C=C(/C)CC/C=C(\C)CC/C=C(\C)CCC=C(C)C)[C@@H]%13NC(C)=O)O[C@H](CO)[C@H]%12O)O[C@H](CO)[C@H]%11O)O[C@H](CO)[C@H]%10O)O[C@H](CO)[C@@H](O)[C@@H]9O)O[C@H](CO)[C@@H](O)[C@@H]8O)O[C@H](CO)[C@H]7O)O[C@H](CO)[C@@H](O)[C@@H]6O)O[C@H](CO)[C@@H](O)[C@@H]5O)O[C@H](CO)[C@H]4O)O[C@H](CO)[C@@H](O)[C@@H]3O)O[C@H](CO)[C@@H](O)[C@@H]2O)O[C@H](CO)[C@H]1O
EC numbers: 2.4.1

The same reaction in each source database:
- MetaCyc RXN-22103: GDP-alpha-D-mannose + [beta-D-Man-(1->2)-alpha-D-Man-(1->2)-alpha-D-Man-(1->3)]n-alpha-D-Man-(1->3)-alpha-D-Man-(1->3)-alpha-D-Man-(1->3)-alphaGlcNAc-PP-Und => alpha-D-Man-(1->3)-[alpha-D-Man-(1->3)-beta-D-Man-(1->2)-alpha-D-Man-(1->2)]n-alpha-D-Man-(1->3)-alpha-D-Man-(1->3)-alpha-D-Man-(1->3)-alphaGlcNAc-PP-Und + GDP + H+
